Organism: Homo sapiens
Source: CollecTRI2
Regulator class: DNA-binding transcription factor
Content: signed links from curated resources and from text mining of abstracts (ExTRI2); counts in brackets are statements of an increase or a decrease

Repressed targets (2):
- APOA1 (apolipoprotein A1): ExTRI2 (1 up, 1 down); PMID 37961312
- APOB (apolipoprotein B): ExTRI2 (1 up, 1 down); PMID 37961312

Regulator: ZNF101 (zinc finger protein 101)
